decreased, Bcl-2 expression
Key event 2123, AOP-Wiki

Level of organisation: Molecular
Upstream events: Increased, glutamate
Downstream events: Increase, Cell injury/death
Taxa (evidence): mammals (high)
Sex: Unspecific

Part of:
- Co-activation of IP3R and RyR leads to reduced IQ and increased socio-economic burden through non-cholinergic mechanisms (AOP 490, as key event)

How it works:
B-cell lymphoma 2 (Bcl-2) is a key anti-apoptotic protein localized primarily to the outer mitochondrial membrane. It functions by inhibiting the mitochondrial (intrinsic) apoptosis pathway, preventing the release of cytochrome c and other pro-apoptotic factors into the cytosol.
Bcl-2 achieves this by maintaining mitochondrial membrane integrity and inhibiting pro-apoptotic members of the Bcl-2 family (e.g., Bax, Bak).

How it is measured or detected:
- measured by Western Blot

References:
Kelly, J. D., Dai, J., Eschwege, P., Goldberg, J. S., Duggan, B. P., Williamson, K. E., Bander, N. H., & Nanus, D. M. (2004). Downregulation of Bcl-2 sensitises interferon-resistant renal cancer cells to Fas. British journal of cancer, 91(1), 164–170. https://doi.org/10.1038/sj.bjc.6601895